EC 4.2.3.186: ent-13-epi-manoyl oxide synthase (BRENDA)

Protein in Salvia miltiorrhiza f. alba: KSL2 (A0A0A7ANA5) [Cui 2015]
Substrates and products in Salvia miltiorrhiza f. alba: ent-8alpha-hydroxylabd-13-en-15-yl diphosphate -> ent-13-epi-manoyl oxide + diphosphate [Cui 2015]; in presence of geranylgeranyl diphosphate, combining copalyl diphosphate synthase CPS4 and KSL2 leads to production of ent-13-epi-manoyl oxide. No product is observed when CPS1, CPS2 or CPS3 is combined with KSL2 [Cui 2015]
Function in Salvia miltiorrhiza f. alba: physiological function (KSL2 may have dual function both in gibberlinic acid and in diterpenoid biosynthesis) [Cui 2015]
Source tissue in Salvia miltiorrhiza f. alba: expressed throughout all tissues of adult plants [Cui 2015]; root (most highly expressed in root xylem) [Cui 2015]
Names used in Salvia miltiorrhiza f. alba: KSL2 [Cui 2015]

Protein in Fusarium fujikuroi: i.e. Gibberella fujikuroi [Mafu 2015]
Substrates and products in Fusarium fujikuroi: 8alpha-hydroxy-copalyl diphosphate -> ent-13-epi-manoyl oxide + diphosphate (produced by recombinant Arabidopsis thaliana ent-copalyl diphosphate synthase mutant H263A) [Mafu 2015]
Function in Fusarium fujikuroi: the production of manoyl oxide proceeds from a substrate wherein oxygen is already present in the form of a hydroxyl group added during bicyclization of the general diterpenoid precursor (E,E,E)-geranylgeranyl diphosphate (GGPP) to 8alpha-hydroxy-copalyl diphosphate catalysed by recombinant Arabidopsis thaliana ent-copalyl diphosphate synthase mutant H263A, EC 5.5.1.13. 8alpha-Hydroxy-copalyl diphosphate is then converted to ent-13-epi-manoyl oxide by the modified ent-kaurene synthase function of enzyme FfCPS/KS mutant H212A [Mafu 2015]
Variants in Fusarium fujikuroi: H212A (the mutant shows altered substrate specificity compared to wild-type, the single histidine to alanine mutation converts FfCPS/KS into a bifunctional ent-13-epi-manoyl oxide synthase) [Mafu 2015]
Cloning in Fusarium fujikuroi: recombinant expression of enzyme mutant H212A in Escherichia coli [Mafu 2015]
Purification in Fusarium fujikuroi: recombinant enzyme mutant H212A from Escherichia coli [Mafu 2015]
Names used in Fusarium fujikuroi: FfCPS/KS [Mafu 2015]

Protein in Physcomitrium patens: studied in [Mafu 2015]
Substrates and products in Physcomitrium patens: 8alpha-hydroxy-copalyl diphosphate -> ent-13-epi-manoyl oxide + diphosphate (produced by recombinant Arabidopsis thaliana ent-copalyl diphosphate synthase mutant H263A) [Mafu 2015]
Function in Physcomitrium patens: the production of manoyl oxide proceeds from a substrate wherein oxygen is already present in the form of a hydroxyl group added during bicyclization of the general diterpenoid precursor (E,E,E)-geranylgeranyl diphosphate (GGPP) to 8alpha-hydroxy-copalyl diphosphate catalysed by recombinant Arabidopsis thaliana ent-copalyl diphosphate synthase mutant H263A, EC 5.5.1.13. 8alpha-Hydroxy-copalyl diphosphate is then converted to ent-13-epi-manoyl oxide by the modified ent-kaurene synthase function of enzyme PpCPS/KS mutant H302A [Mafu 2015]
Variants in Physcomitrium patens: H302A (the mutant shows altered substrate specificity compared to wild-type, the single histidine to alanine mutation converts PpCPS/KS into a bifunctional ent-13-epi-manoyl oxide synthase) [Mafu 2015]
Cloning in Physcomitrium patens: recombinant expression of enzyme mutant H302A in Escherichia coli [Mafu 2015]
Purification in Physcomitrium patens: recombinant enzyme mutant H302A from Escherichia coli [Mafu 2015]

Protein in Fusarium fujikuroi CBS 195.34 / IMI 58289 / NRRL A-6831: i.e. Gibberella fujikuroi [Mafu 2015]
Substrates and products in Fusarium fujikuroi CBS 195.34 / IMI 58289 / NRRL A-6831: 8alpha-hydroxy-copalyl diphosphate -> ent-13-epi-manoyl oxide + diphosphate (produced by recombinant Arabidopsis thaliana ent-copalyl diphosphate synthase mutant H263A) [Mafu 2015]

References:
[Cui 2015] Cui, G.; Duan, L.; Jin, B.; Qian, J.; Xue, Z.; Shen, G.; Snyder, J.H.; Song, J.; Chen, S.; Huang, L.; Peters, R.J.; Qi, X. Functional divergence of diterpene syntheses in the medicinal plant Salvia miltiorrhiza (2015), Plant Physiol., 169, 1607-1618 .
[Mafu 2015] Mafu, S.; Potter, K.C.; Hillwig, M.L.; Schulte, S.; Criswell, J.; Peters, R.J. Efficient heterocyclisation by (di)terpene synthases (2015), Chem. Commun. (Camb.), 51, 13485-13487 .